Organism: Homo sapiens

Regulation collected from pathway and interaction resources:
- ACVR2A (Activin receptor type-2A) acts on [this gene product] [HINT, HPRD, PhosphoPoint; PMID 10681527, 15451561]
- NLGN2 (Neuroligin-2) activates [this gene product] [SIGNOR; PMID 22626542]
- Signalling regulators without a cited paper, each activates [this gene product]: CD40LG, SCYL1, TNFRSF1B, TRAF2 [KEGG]
- Binding partners, no direction known: DLL1 [HPRD, LMPID; PMID 14529612, 24025447]; [this gene product] [HINT, HPRD; PMID 10681527, 10760291]; PLXNB3 [HPRD, SPIKE; PMID 12421765, 17145710]; TGFA [DOMINO, HPRD, SPIKE; PMID 15652357]

Intercellular roles and location: intracellular, plasma membrane, tight junction

Target: MAGI2
Identifier: Q86UL8
Protein name: Membrane-associated guanylate kinase, WW and PDZ domain-containing protein 2